Curated chemical-gene interactions, Comparative Toxicogenomics Database
Organism: Homo sapiens

Interactions in context:
- the compound analog binds to and results in decreased activity of DHFR protein (PMID 1313737)

Compound: 2-desamino-2-methylaminopterin (MeSH C058706)
